Organism: Rattus norvegicus

Ligands in cell-cell communication lists:
Nrxn1 (Neurexin-1): listed by ConnectomeDB2025; PMID 9325340

Receptor: Nlgn1
Protein name: Neuroligin-1